Automatic matches of the figure's words to Homo sapiens gene names (unchecked): SMAD4, TGFB2, SMAD6, SMAD7, SMAD1, SMAD9, SMAD3, TGFB3, MAP6, SMAD2, TGFB1, SMAD5

Caption: During the initial phase of breast tumourigenesis, the TGFβ signal inhibits primary tumour development. Eventually, breast carcinoma cells cease to respond to TGFβ due to epigenetic silencing of its receptors or to aberrations in downstream SMAD sig-nalling, causing the switch of TGFβ's role from tumour suppressor to tumour promoter. A crosstalk of PPAR signalling with TGFβ pathway most likely interferes with both functions of this molecule. Most likely, the outcome of the PPAR/TGF crosstalk is defined by the net effects of the TZD-related shifts in the balance of the pro-tumourigenic and tumour suppressor molecules that belong to a number of pathways affected by PPAR.
Paper: PPARγ activation by thiazolidinediones (TZDs) may modulate breast carcinoma outcome: the importance of interplay with TGFβ signalling. Mohammed H Jarrar, et al. J Cell Mol Med. 2007 Jan;11(1):71-87. PMC4401221, F2
Pathway figure: During the initial phase of breast tumourigenesis, the TGFB signal inhibits primary tumour development
